Relations of Homo sapiens PNMT in HumanCyc, through Pathway Commons
Pathway Commons derived these pairs by rule from the database's reactions. Any PMIDs belong to those reactions, and may not test the pair.

PNMT catalyses a step that follows the step catalysed by MAT1A [PMID 3372503, 9175157, 10514445, 10644686, 11900856, 12163696 and 1 more]; MAT2A [PMID 3372503, 9175157, 10514445, 10644686, 11900856, 12163696 and 1 more]; MAT2B [PMID 3372503, 9175157, 10514445, 10644686, 11900856, 12163696 and 1 more]; SLC6A2 [PMID 2008212, 3372503, 10684912, 11900856, 12719981, 13863458].
PNMT catalyses a step that precedes the step catalysed by AHCY [PMID 2596825, 3372503, 9586999, 11900856, 12590576, 13863458 and 2 more]; AHCYL1 [PMID 11900856, 13863458]; AHCYL2 [PMID 11900856, 13863458].
PNMT controls consumption of phenylethanolaminium [PMID 13863458].
PNMT controls production of N-methylphenylethanolaminium [PMID 13863458].